Isopentenyl diphosphate biosynthesis via DXP pathway in Brucella abortus (strain S19)

Class: Isoprenoid biosynthesis

Sub-pathway: isopentenyl diphosphate from 1-deoxy-D-xylulose 5-phosphate
Step 5 of 6: 4-hydroxy-3-methylbut-2-en-1-yl diphosphate synthase (flavodoxin), gene ispG (BAbS19_I16710), UniProt B2S7K6, EC 1.17.7.3
  (2E)-4-hydroxy-3-methylbut-2-enyl diphosphate + oxidized [flavodoxin] + H2O + 2 H(+) = 2-C-methyl-D-erythritol 2,4-cyclic diphosphate + reduced [flavodoxin] [RHEA:43604]
  Cofactors: [4Fe-4S] cluster
  Evidence for the pathway: by sequence model
Step 6 of 6: 4-hydroxy-3-methylbut-2-enyl diphosphate reductase, gene ispH (BAbS19_I04640), UniProt B2S9W9, EC 1.17.7.4
  isopentenyl diphosphate + 2 oxidized [2Fe-2S]-[ferredoxin] + H2O = (2E)-4-hydroxy-3-methylbut-2-enyl diphosphate + 2 reduced [2Fe-2S]-[ferredoxin] + 2 H(+) [RHEA:24488]
  dimethylallyl diphosphate + 2 oxidized [2Fe-2S]-[ferredoxin] + H2O = (2E)-4-hydroxy-3-methylbut-2-enyl diphosphate + 2 reduced [2Fe-2S]-[ferredoxin] + 2 H(+) [RHEA:24825]
  Cofactors: [4Fe-4S] cluster
  Function: Catalyzes the conversion of 1-hydroxy-2-methyl-2-(E)-butenyl 4-diphosphate (HMBPP) into a mixture of isopentenyl diphosphate (IPP) and dimethylallyl diphosphate (DMAPP). Acts in the terminal step of the DOXP/MEP pathway for isoprenoid precursor biosynthesis.
  Evidence for the pathway: by sequence model
